A drug

[Properties]
Formula: C11H17BrN. C7H7O3S
Exact mass: 413.0660
Mol weight: 414.36

[Efficacy]
Antiarrhythmic

[Targets]
ATP1A

[Pathways of the targets]
Cardiac muscle contraction (hsa04260)
Adrenergic signaling in cardiomyocytes (hsa04261)

[Interactions]
Drug interaction

[Class]
Cardiovascular agent
DG01653  Antiarrhythmics
DG01648  Class III antiarrhythmic agent

Name of this drug: Bretylium tosylate (USP)
KEGG drug D00645
Also called: Bretylium tosilate (INN); Bretylol (TN)

[Classification]
Anatomical Therapeutic Chemical (ATC) classification > C CARDIOVASCULAR SYSTEM > C01 CARDIAC THERAPY > C01B ANTIARRHYTHMICS, CLASS I AND III > C01BD Antiarrhythmics, class III > C01BD02 Bretylium tosilate
Drug groups > Cardiovascular agent > DG01653  Antiarrhythmics > DG01648  Class III antiarrhythmic agent
Target-based classification of drugs > Enzymes > Hydrolases (EC3) > ATPase > ATP1A

[Comment]
Prophylaxis and therapy of ventricular fibrillation
ATC code: C01BD02

[Cross-references]
CAS: 61-75-6
PubChem: 7847711
ChEBI: 3173
LigandBox: D00645
J-GLOBAL: J231.267K
